Organism: Escherichia coli K-12

Subunits
Ascorbate-specific phosphotransferase enzyme IIA component (ulaC, UniProt P69820), EC 2.7.1.-. Involved in transporter activity. The phosphoenolpyruvate-dependent sugar phosphotransferase system (sugar PTS), a major carbohydrate active -transport system, catalyzes the phosphorylation of incoming sugar substrates concomitantly with their translocation across the cell membrane. This system is involved in ascorbate transport.
Ascorbate-specific phosphotransferase enzyme IIB component (ulaB, UniProt P69822), EC 2.7.1.69. Involved in sugar:hydrogen symporter activity. The phosphoenolpyruvate-dependent sugar phosphotransferase system (sugar PTS), a major carbohydrate active -transport system, catalyzes the phosphorylation of incoming sugar substrates concomitantly with their translocation across the cell membrane. This system is involved in ascorbate transport.
Ascorbate-specific permease IIC component ulaA (ulaA, UniProt P39301). Involved in phosphoenolpyruvate-dependent sugar phosphotransferase system. The phosphoenolpyruvate-dependent sugar phosphotransferase system (PTS), a major carbohydrate active- transport system, catalyzes the phosphorylation of incoming sugar substrates concomitant with their translocation across the cell membrane. This system is involved in ascorbate transport.

Transport
Ascorbic acid [Periplasmic Space] + HPr - phosphorylated [Cytosol] => L-ascorbate 6-phosphate [Cytosol] + HPr [Cytosol]; enzyme in Inner Membrane

Enzyme or complex:  L-ascorbate PTS permease